MNXR129368: 20alpha-hydroxysteroid dehydrogenase

Reaction: ethyl (R)-3-hydroxybutanoate + NADP(+) = ethyl 3-oxobutanoate + H(+) + NADPH
Mass and charge balanced.
EC numbers: 1.1.1.149 (20alpha-hydroxysteroid dehydrogenase); 1.1.1.2 (alcohol dehydrogenase (NADP(+))); 1.1.1.21 (aldose reductase)

The same reaction in each source database:
- Rhea 68144: ethyl 3-oxobutanoate + NADPH + H(+) = ethyl (R)-3-hydroxybutanoate + NADP(+)
- SABIO-RK 10023: H+ + NADPH + Ethyl 3-oxobutanoate = NADP+ + Ethyl 3-hydroxybutanoate
